The gut microbiota and communication with the brain
Target Dysbiosis of Gut Microbes as a Future Therapeutic Manipulation in Alzheimer’s Disease. Feiqi Zhu, et al. Front Aging Neurosci. 2020;12:544235. PMC7572848, F1

The role of the gut microbiota and communication with the brain. A healthy gut contains large fractions of the phyla Firmicutes and Bacteroidetes, including the genera Prevotella, Bacteroides, and Ruminococcus followed by Verrucomicrobia and Actinobacteria, but contains a low number of Proteobacteria phyla members (Mowry and Glenn, ). The gut microbiota is related to GI function, but also involved in several complex modulatory processes, inflammation and immune response, and peripheral (enteric) and central neurotransmission, as well as synthetize and secrete essential substances. The gut microbiota contributes to important homeostatic processes and is essential for the homeostasis of intestinal intraepithelial lymphocytes (Liu L. et al., ). The gut microbiota can affect brain function and bioactivity through gut–brain axis via several pathways: (1) the neural regulating pathway, in which vagus nerve links between the gut and the spinal cord (autonomic nervous system; Bonaz et al., ). The gut microbiota can secrete and regulate neurotransmitters of the CNS. (2) The endocrine pathway. The HPA axis can release glucocorticoids, etc., after stimulations by stress or other factors, which can alter gut microbiota composition and increase gut epithelium permeability and immune responses in gut (Ait-Belgnaoui et al., ; Park et al., ; Bellavance and Rivest, ). (3) The immune-regulating pathway via lymphocyte, cytokines, chemokines, and antigen-presenting effect of SCFAs communicating with the brain. (4) The blood circulation pathway (Logsdon et al., ). The immune and endocrine molecules, such as cytokines and hormones, can pass BBB and intestinal mucosa to influence both gut and brain functions (Zac-Varghese et al., ). BBB, blood–brain barrier; CNS, central nervous system; HPA axis, hypothalamic–pituitary–adrenal axis; SCFA, short-chain fatty acids; APC, antigen-presenting cells.
